MNXR194417: reaction in the MetaNetX namespace

Reaction: 1,2-dihexadecanoyl-sn-glycero-3-phospho-(1D-myo-inositol-4,5-bisphosphate) (MNXM146751) + H(+) (MNXM1) + ADP (MNXM40333) = 1,2-dihexadecanoyl-sn-glycero-3-phospho-(1D-myo-inositol-4-phosphate) (MNXM149906) + ATP (MNXM3)
Mass and charge balanced.

The same reaction in each source database:
- Rhea 65356: 1,2-dihexadecanoyl-sn-glycero-3-phospho-(1D-myo-inositol-4-phosphate) + ATP = 1,2-dihexadecanoyl-sn-glycero-3-phospho-(1D-myo-inositol-4,5-bisphosphate) + ADP + H(+)
